Phenylpropanoid biosynthesis in Picea abies (Norway spruce) (Picea excelsa)

Class: Aromatic compound metabolism

Member: Probable cinnamyl alcohol dehydrogenase 2, gene CAD2, UniProt O82035, EC 1.1.1.195
  (E)-cinnamaldehyde + NADPH + H(+) => (E)-cinnamyl alcohol + NADP(+) [RHEA:10392]
  (E)-coniferaldehyde + NADPH + H(+) => (E)-coniferol + NADP(+) [RHEA:22444]
  (E)-sinapaldehyde + NADPH + H(+) => (E)-sinapyl alcohol + NADP(+) [RHEA:45704]
  (E)-4-coumaraldehyde + NADPH + H(+) => (E)-4-coumaroyl alcohol + NADP(+) [RHEA:45724]
  (E)-caffeyl aldehyde + NADPH + H(+) => (E)-caffeyl alcohol + NADP(+) [RHEA:45728]
  Cofactors: Zn(2+)
  Function: Involved in lignin biosynthesis. Catalyzes the final step specific for the production of lignin monomers. Catalyzes the NADPH-dependent reduction of coniferaldehyde, 5-hydroxyconiferaldehyde, sinapaldehyde, 4-coumaraldehyde and caffeyl aldehyde to their respective alcohols.
  Evidence for the pathway: by similarity
Member: Probable cinnamyl alcohol dehydrogenase 7/8, gene CAD7, UniProt Q08350, EC 1.1.1.195
  (E)-cinnamaldehyde + NADPH + H(+) => (E)-cinnamyl alcohol + NADP(+) [RHEA:10392]
  (E)-coniferaldehyde + NADPH + H(+) => (E)-coniferol + NADP(+) [RHEA:22444]
  (E)-sinapaldehyde + NADPH + H(+) => (E)-sinapyl alcohol + NADP(+) [RHEA:45704]
  (E)-4-coumaraldehyde + NADPH + H(+) => (E)-4-coumaroyl alcohol + NADP(+) [RHEA:45724]
  (E)-caffeyl aldehyde + NADPH + H(+) => (E)-caffeyl alcohol + NADP(+) [RHEA:45728]
  Cofactors: Zn(2+)
  Evidence for the pathway: by similarity
